A KEGG ortholog group

Reactions catalysed
  Bornane-2,6-dione + H2O <=> [(1S)-4-Hydroxy-2,2,3-trimethylcyclopent-3-enyl]acetate (R10051)

Pathways
  Pinene, camphor and geraniol degradation (map00907)

Functional classification
  Enzymes > 3. Hydrolases > 3.7  Acting on carbon-carbon bonds > 3.7.1  In ketonic substances > 3.7.1.18  this ortholog

The ortholog described above: 6-oxocamphor hydrolase
KEGG ortholog K20765
Symbol: camK
EC: 3.7.1.18

Cross-references
  COG: COG1024

References
  Grogan G et al. The desymmetrization of bicyclic beta -diketones by an enzymatic retro-Claisen reaction. A new reaction of the crotonase superfamily. J Biol Chem 276:12565-72 (2001) doi:10.1074/jbc.M011538200
